DVU0525 - Desulfovibrionales
Desulfovibrionales, RegPrecise 3

Biological process: Multidrug resistance
Regulator family: MarR
Regulator type: Transcription factor
Genomes: Desulfovibrio vulgaris Hildenborough (2 genes); Desulfovibrio vulgaris str. Miyazaki F (2 genes); Desulfovibrio salexigens DSM 2638 (2 genes)
Most common sites: AGTTGCCTATGCAACT, TGTTGCCCTCTCAACA, AGTTGCAAAGGCAACA, AATTGACTAGTCAACA, AGTTGACTAGTCAATT, TGTTGATAAATCAACA

Regulated gene orthologs, most conserved first:
- DVU0526 (Efflux pump involved in antibiotic resistance, MFS family): 3 of 3 genomes (DVU0526, DvMF_1430, Desal_3720)
